Pathway: peptidoglycan degradation
Organism: Salmonella typhi

Class: Cell wall degradation

Member: Type VI secretion amidase effector 2 protein, gene tae2 (t2586), UniProt P0DW66, EC 3.4.-.-
  Location: Host periplasm. Secreted
  Function: Toxic component of a contact-dependent interbacterial competition system (also called effector-immunity systems) (PubMed:22607806). Secreted by the SPI-6 type VI secretion system, probably into the periplasm of bacterial target cells (PubMed:22607806). A cell wall amidase with specificity toward the D-meso-DAP-D-alanine bond (D-meso-diaminopimelic-D-alanine) found in peptidoglycan of Gram-negative bacteria (PubMed:22607806). Toxicity is counteracted by a cognate immunity protein Tai2 (t2585), but not immunity proteins associated with a similar endopeptidase in other bacteria (PubMed:22607806). In vitro degrades peptidoglycans from Gram-negative but not Gram-positive bacteria (PubMed:33306955).
  Evidence for the pathway: experimental (PMID:22607806)
